Kinetic measurements of one enzymatic reaction
Homo sapiens: ribosyldihydronicotinamide dehydrogenase (quinone) (EC 1.10.5.1), NQO2 (P16083). Source: Catalytic properties of NAD(P)H:quinone oxidoreductase-2 (NQO2), a dihydronicotinamide riboside dependent oxidoreductase (PMID 9367528).
  - forward direction; tissue liver; recombinant; pH 7, 37 °C; concentration(1-(beta-D-Ribofuranosyl)-1,4-dihydronicotinamide) 0.0002 M, concentration(5-(Aziridin-1-yl)-2,4-dinitrobenzamide) 0.0001 to 0.002 M, kcat 6 s^-1, Km(5-(Aziridin-1-yl)-2,4-dinitrobenzamide) 0.00026 ± 1e-05 M, kcat/Km(5-(Aziridin-1-yl)-2,4-dinitrobenzamide) 2.333e+04 M^-1 s^-1

Reaction: 1-(beta-D-Ribofuranosyl)-1,4-dihydronicotinamide + 5-(Aziridin-1-yl)-2,4-dinitrobenzamide <-> N-Ribosylnicotinamide + 5-(Aziridin-1-yl)-4-(hydroxyamino)-2-nitrobenzamide (SABIO-RK)
MetaNetX Reaction: MNXR172828